dimethoxycurcumin
Mus musculus, Comparative Toxicogenomics Database, MeSH C521105

Dimethoxycurcumin affects the localization of protein:
- Nfe2l2 (PMID 19177192)

Interactions in context:
- dimethoxycurcumin results in increased expression of and results in increased activity of HMOX1 protein (PMID 19177192)
- NFE2L2 protein affects the reaction [dimethoxycurcumin results in increased expression of HMOX1 protein] (PMID 19177192)
- dimethoxycurcumin inhibits the reaction [Lipopolysaccharides results in increased expression of NOS2 protein] (PMID 18481332)
- dimethoxycurcumin inhibits the reaction [Lipopolysaccharides results in increased phosphorylation of and affects the localization of and results in increased activity of RELA protein] (PMID 18481332)
